Reaction: O2 + Malachite green <-> 4-(Dimethylamino)phenol + 4-(Dimethylamino)benzophenone (SABIO-RK)

Bacillus pumilus: laccase (EC 1.10.3.2), A0A0G2QNK1. Source: Extracellular expression of mutant CotA-laccase SF in Escherichia coli and its degradation of malachite green (PMID 32088549).
  Malachite green + O2 => 4-(Dimethylamino)benzophenone + 4-(Dimethylamino)phenol; activated by 2,2'-Azino-bis(3-ethylbenzthiazoline-6-sulfonic acid)
  values for mutant S208G/F227A N-terminal His6-tag, pH 7.0, 25.0 °C: Km(Malachite green) 0.0396 M, kcat(Malachite green) 18.36 s^-1